Organism: Buchnera aphidicola subsp. Schizaphis graminum (strain Sg)

Member: Bifunctional protein GlmU, gene glmU (BUsg_028), UniProt Q8KA74, EC 2.7.7.23, 2.3.1.157
  alpha-D-glucosamine 1-phosphate + acetyl-CoA = N-acetyl-alpha-D-glucosamine 1-phosphate + CoA + H(+) [RHEA:13725]
  N-acetyl-alpha-D-glucosamine 1-phosphate + UTP + H(+) = UDP-N-acetyl-alpha-D-glucosamine + diphosphate [RHEA:13509]
  Cofactors: Mg(2+)
  Location: Cytoplasm
  Evidence for the pathway: by sequence model

Pathway: LPS lipid A biosynthesis (bacterial outer membrane biogenesis) in Buchnera aphidicola subsp. Schizaphis graminum (strain Sg).
